ADP-L-glycero-beta-D-manno-heptose biosynthesis in Shewanella denitrificans (strain OS217 / ATCC BAA-1090 / DSM 15013)

Class: Nucleotide-sugar biosynthesis

Sub-pathway: ADP-L-glycero-beta-D-manno-heptose from D-glycero-beta-D-manno-heptose 7-phosphate
Step 1 of 4: Bifunctional protein HldE, gene hldE (Sden_0709), UniProt Q12RC7, EC 2.7.1.167, 2.7.7.70
  D-glycero-beta-D-manno-heptose 7-phosphate + ATP = D-glycero-beta-D-manno-heptose 1,7-bisphosphate + ADP + H(+) [RHEA:27473]
  D-glycero-beta-D-manno-heptose 1-phosphate + ATP + H(+) = ADP-D-glycero-beta-D-manno-heptose + diphosphate [RHEA:27465]
  Evidence for the pathway: by sequence model
Step 3 of 4: Bifunctional protein HldE, gene hldE (Sden_0709), UniProt Q12RC7, EC 2.7.1.167, 2.7.7.70
  D-glycero-beta-D-manno-heptose 7-phosphate + ATP = D-glycero-beta-D-manno-heptose 1,7-bisphosphate + ADP + H(+) [RHEA:27473]
  D-glycero-beta-D-manno-heptose 1-phosphate + ATP + H(+) = ADP-D-glycero-beta-D-manno-heptose + diphosphate [RHEA:27465]
  Function: Catalyzes the phosphorylation of D-glycero-D-manno-heptose 7-phosphate at the C-1 position to selectively form D-glycero-beta-D-manno-heptose-1,7-bisphosphate.
  Function: Catalyzes the ADP transfer from ATP to D-glycero-beta-D-manno-heptose 1-phosphate, yielding ADP-D-glycero-beta-D-manno-heptose.
  Evidence for the pathway: by sequence model
